Curated chemical-gene interactions, Comparative Toxicogenomics Database
Organism: Homo sapiens

The compound results in increased secretion of protein:
- CXCL8 (PMID 19720135)

The compound results in increased expression of mRNA alternative form:
- PGR (PMID 16009159)

The compound results in increased expression of protein alternative form:
- PGR (PMID 16009159)

Interactions in context:
- the compound results in increased expression of and results in increased secretion of IL6 protein (PMID 19720135)

Compound: nonane (MeSH C017573)
